Reaction: S-adenosyl-L-homocysteine + an N1-methylguanine745 in 23S rRNA + H(+) = S-adenosyl-L-methionine + a guanine745 in 23S rRNA
Mass and charge balanced.
Compounds:
- S-adenosyl-L-homocysteine (MNXM1102167; chebi:57856), C14H20N6O5S, charge 0, SMILES NC1=NC=NC2=C1N=CN2[C@@H]1O[C@H](CSCC[C@H]([NH3+])C(=O)[O-])[C@@H](O)[C@H]1O
- an N1-methylguanine745 in 23S rRNA (MNXM14402; metacycM:23S-rRNA-N1-methylguanine745), C11H13N5O11P2*2, charge -2, SMILES [*]OP(=O)([O-])OC[C@H]1O[C@@H](N2C=NC3=C2N=C(N)N(C)C3=O)[C@H](O)[C@@H]1OP(=O)([O-])O[*]
- H(+) (MNXM1; mnx:PROTON), H, charge 1, SMILES [H+]
- S-adenosyl-L-methionine (MNXM1363767; chebi:59789), C15H23N6O5S, charge 1, SMILES C[S+](CC[C@H]([NH3+])C(=O)[O-])C[C@H]1O[C@@H](N2C=NC3=C2N=CN=C3N)[C@H](O)[C@@H]1O
- a guanine745 in 23S rRNA (MNXM14400; metacycM:23S-rRNA-guanine-745), C10H11N5O11P2*2, charge -2, SMILES [*]OP(=O)([O-])OC[C@H]1O[C@@H](N2C=NC3=C2N=C(N)NC3=O)[C@H](O)[C@@H]1OP(=O)([O-])O[*]

The same reaction in each source database:
- MetaCyc: S-adenosyl-L-methionine + a guanine745 in 23S rRNA => an N1-methylguanine745 in 23S rRNA + S-adenosyl-L-homocysteine + H+
- ModelSEED: S-Adenosyl-L-methionine + 23S-rRNA-guanine-745 = S-Adenosyl-homocysteine + H+ + 23S-rRNA-N1-methylguanine745

Names: 23S rRNA (guanine745-N1)-methyltransferase; 23S rRNA m1G745 methyltransferase; 23S rRNA:m1G745 methyltransferase; RXN-11573.c; RlmAI methyltransferase; Rlma(I); Rlma1; RrmA (ambiguous); S-adenosyl-L-methionine:23S rRNA (guanine745-N1)-methyltransferase; YebH; rRNA(m1G)methylase (ambiguous); ribosomal RNA(m1G)-methylase (ambiguous); 23S rRNA (guanine(745)-N(1))-methyltransferase
EC numbers: 2.1.1.187 (23S rRNA (guanine(745)-N(1))-methyltransferase)
Source identifiers: MetaCyc RXN-11573, ModelSEED rxn21963
MetaNetX MNXR117021
